Caption: Algorithmic approach to left main treatment. After establishing the significance of an LM lesion, the first step is to decide between percutaneous and surgical revascularisation strategies. If a percutaneous intervention is preferred, the key factor in deciding between the provisional strategy and the potential upfront two-stent technique relies on the assessment of the risk of SB loss following main vessel stenting. If the risk is high, DK crush or an inverted provisional strategy, treating the SB first before proceeding with the 2 nd stent, is warranted. In cases with no disease at the SB ostium and/or if the risk of compromising the SB is low, a provisional strategy with crossover main vessel stenting is preferred. If necessary, the provisional single-stent strategy is extended to 2 nd stent implantation following the steps of the T-/TAP or culotte technique.
Paper: Towards a common pathway for the treatment of left main disease: contemporary evidence and future directions. Dejan Milasinovic, et al. AsiaIntervention. 2021 Dec;7(2):85-95. PMC8670569, F3
Pathway figure: Towards a common pathway for the treatment of left main disease: contemporary evidence and future directions
